ModelSEED biochemistry: transport reactions without an EC number (part 7 of 32)

5116 reactions.

H2O [inside] + ATP [inside] + phosphatidylethanolamine dioctadecanoyl [inside] => ADP [inside] + Phosphate [inside] + H+ [inside] + phosphatidylethanolamine dioctadecanoyl [outside]
  phosphatidylethanolamine transport via ABC system (n-C18:0, periplasm), rxn09078; dG'0 -6.3 +/- 0.1 kcal/mol (eQuilibrator); BiGG PE180abcpp; also called phosphatidylethanolamine transport via ABC system (n-C18:0)
H2O [inside] + ATP [inside] + phosphatidylethanolamine dioctadec-11-enoyl [inside] => ADP [inside] + Phosphate [inside] + H+ [inside] + phosphatidylethanolamine dioctadec-11-enoyl [outside]
  phosphatidylethanolamine transport via ABC system (n-C18:1, periplasm), rxn09079; dG'0 -6.3 +/- 0.1 kcal/mol (eQuilibrator); BiGG PE181abcpp; also called phosphatidylethanolamine transport via ABC system (n-C18:1)
Phenethylamine [inside] <=> Phenethylamine [outside]
  phenethylamine transport via diffusion (extracellular to periplasm), rxn09080; BiGG PEAMNtex; Rhea 29743, 29744, 29745, 29746; also called Phenethylamine transport in via proton symport; TRANS-RXN0-284.cp; phenethylamine transport via diffusion
H2O [inside] + ATP [inside] + Phosphatidylglycerol didodecanoyl [inside] => ADP [inside] + Phosphate [inside] + H+ [inside] + Phosphatidylglycerol didodecanoyl [outside]
  phosphatidylglycerol transport via ABC system (n-C12:0, periplasm), rxn09085; dG'0 -6.3 +/- 0.1 kcal/mol (eQuilibrator); BiGG PG120abcpp; also called phosphatidylglycerol transport via ABC system (n-C12:0)
H2O [inside] + ATP [inside] + Phosphatidylglycerol ditetradecanoyl [inside] => ADP [inside] + Phosphate [inside] + H+ [inside] + Phosphatidylglycerol ditetradecanoyl [outside]
  phosphatidylglycerol transport via ABC system (n-C14:0, periplasm), rxn09086; dG'0 -6.3 +/- 0.1 kcal/mol (eQuilibrator); BiGG PG140abcpp; also called phosphatidylglycerol transport via ABC system (n-C14:0)
H2O [inside] + ATP [inside] + Phosphatidylglycerol ditetradec-7-enoyl [inside] => ADP [inside] + Phosphate [inside] + H+ [inside] + Phosphatidylglycerol ditetradec-7-enoyl [outside]
  phosphatidylglycerol transport via ABC system (n-C14:1, periplasm), rxn09087; dG'0 -6.3 +/- 0.1 kcal/mol (eQuilibrator); BiGG PG141abcpp; also called phosphatidylglycerol transport via ABC system (n-C14:1)
H2O [inside] + ATP [inside] + Phosphatidylglycerol dihexadecanoyl [inside] => ADP [inside] + Phosphate [inside] + H+ [inside] + Phosphatidylglycerol dihexadecanoyl [outside]
  phosphatidylglycerol transport via ABC system (n-C16:0, periplasm), rxn09088; dG'0 -6.3 +/- 0.1 kcal/mol (eQuilibrator); BiGG PG160abcpp; also called phosphatidylglycerol transport via ABC system (n-C16:0)
H2O [inside] + ATP [inside] + Phosphatidylglycerol dihexadec-9-enoyl [inside] => ADP [inside] + Phosphate [inside] + H+ [inside] + Phosphatidylglycerol dihexadec-9-enoyl [outside]
  phosphatidylglycerol transport via ABC system (n-C16:1, periplasm), rxn09089; dG'0 -6.3 +/- 0.1 kcal/mol (eQuilibrator); BiGG PG161abcpp; also called phosphatidylglycerol transport via ABC system (n-C16:1)
H2O [inside] + ATP [inside] + Phosphatidylglycerol dioctadecanoyl [inside] => ADP [inside] + Phosphate [inside] + H+ [inside] + Phosphatidylglycerol dioctadecanoyl [outside]
  phosphatidylglycerol transport via ABC system (n-C18:0, periplasm), rxn09090; dG'0 -6.3 +/- 0.1 kcal/mol (eQuilibrator); BiGG PG180abcpp; also called phosphatidylglycerol transport via ABC system (n-C18:0)
H2O [inside] + ATP [inside] + Phosphatidylglycerol dioctadec-11-enoyl [inside] => ADP [inside] + Phosphate [inside] + H+ [inside] + Phosphatidylglycerol dioctadec-11-enoyl [outside]
  phosphatidylglycerol transport via ABC system (n-C18:1, periplasm), rxn09091; dG'0 -6.3 +/- 0.1 kcal/mol (eQuilibrator); BiGG PG181abcpp; also called phosphatidylglycerol transport via ABC system (n-C18:1)
H2O [inside] + ATP [inside] + Phosphatidylglycerophosphate didodecanoyl [inside] => ADP [inside] + Phosphate [inside] + H+ [inside] + Phosphatidylglycerophosphate didodecanoyl [outside]
  phosphatidylglycerophosphate transport via ABC system (n-C12:0, periplasm), rxn09094; dG'0 -6.3 +/- 0.1 kcal/mol (eQuilibrator); BiGG PGP120abcpp; also called phosphatidylglycerophosphate transport via ABC system (n-C12:0)
H2O [inside] + ATP [inside] + Phosphatidylglycerophosphate ditetradecanoyl [inside] => ADP [inside] + Phosphate [inside] + H+ [inside] + Phosphatidylglycerophosphate ditetradecanoyl [outside]
  phosphatidylglycerophosphate transport via ABC system (n-C14:0, periplasm), rxn09095; dG'0 -6.3 +/- 0.1 kcal/mol (eQuilibrator); BiGG PGP140abcpp; also called phosphatidylglycerophosphate transport via ABC system (n-C14:0)
H2O [inside] + ATP [inside] + Phosphatidylglycerophosphate ditetradec-7-enoyl [inside] => ADP [inside] + Phosphate [inside] + H+ [inside] + Phosphatidylglycerophosphate ditetradec-7-enoyl [outside]
  phosphatidylglycerophosphate transport via ABC system (n-C14:1, periplasm), rxn09096; dG'0 -6.3 +/- 0.1 kcal/mol (eQuilibrator); BiGG PGP141abcpp; also called phosphatidylglycerophosphate transport via ABC system (n-C14:1)
H2O [inside] + ATP [inside] + Phosphatidylglycerophosphate dihexadecanoyl [inside] => ADP [inside] + Phosphate [inside] + H+ [inside] + Phosphatidylglycerophosphate dihexadecanoyl [outside]
  phosphatidylglycerophosphate transport via ABC system (n-C16:0, periplasm), rxn09097; dG'0 -6.3 +/- 0.1 kcal/mol (eQuilibrator); BiGG PGP160abcpp; also called phosphatidylglycerophosphate transport via ABC system (n-C16:0)
H2O [inside] + ATP [inside] + Phosphatidylglycerophosphate dihexadec-9-enoyl [inside] => ADP [inside] + Phosphate [inside] + H+ [inside] + Phosphatidylglycerophosphate dihexadec-9-enoyl [outside]
  phosphatidylglycerophosphate transport via ABC system (n-C16:1, periplasm), rxn09098; dG'0 -6.3 +/- 0.1 kcal/mol (eQuilibrator); BiGG PGP161abcpp; also called phosphatidylglycerophosphate transport via ABC system (n-C16:1)
H2O [inside] + ATP [inside] + Phosphatidylglycerophosphate dioctadecanoyl [inside] => ADP [inside] + Phosphate [inside] + H+ [inside] + Phosphatidylglycerophosphate dioctadecanoyl [outside]
  phosphatidylglycerophosphate transport via ABC system (n-C18:0, periplasm), rxn09099; dG'0 -6.3 +/- 0.1 kcal/mol (eQuilibrator); BiGG PGP180abcpp; also called phosphatidylglycerophosphate transport via ABC system (n-C18:0)
H2O [inside] + ATP [inside] + Phosphatidylglycerophosphate dioctadec-11-enoyl [inside] => ADP [inside] + Phosphate [inside] + H+ [inside] + Phosphatidylglycerophosphate dioctadec-11-enoyl [outside]
  phosphatidylglycerophosphate transport via ABC system (n-C18:1, periplasm), rxn09100; dG'0 -6.3 +/- 0.1 kcal/mol (eQuilibrator); BiGG PGP181abcpp; also called phosphatidylglycerophosphate transport via ABC system (n-C18:1)
Heme [outside] <=> Heme [inside]
  protoheme transport irreversible out via diffusion (periplasm to extracellular), rxn09116; BiGG PHEMEtiex; also called EX_pheme_e; protoheme transport; protoheme transport irreversible out via diffusion
L-Phenylalanine [inside] <=> L-Phenylalanine [outside]
  L-phenylalanine transport via diffusion (extracellular to periplasm), rxn09118; MetaCyc RXN66-445; BiGG PHEtex; Rhea 27950, 27951, 27952, 27953; also called EX_phe_L_e; L-phenylalanine transport via diffusion; RXN66-445.ce
Phosphate [inside] <=> Phosphate [outside]
  phosphate transport via diffusion (extracellular to periplasm), rxn09121; MetaCyc TRANS-RXN-209, TRANS-RXN0-470; BiGG PIt, PItex, YER053C; Rhea 32823, 32824, 32825, 32826; also called EX_pi_e; Inorganic phosphate exchange, diffusion; JM_Cre_594; R_TCP10
PAN [outside] + Na+ [outside] <=> PAN [inside] + Na+ [inside]
  TRANS-RXN-117.cp, rxn09165; MetaCyc TRANS-RXN-117; BiGG PNTOt4, PNTOt4pp; Rhea 29927, 29928, 29929, 29930; also called Pantothenate sodium symporter; pantothenate:Na+ symport
PAN [inside] <=> PAN [outside]
  Pantothenate transport via diffusion (extracellular to periplasm), rxn09166; BiGG PNTOtex; Rhea 34975, 34976, 34977, 34978; also called Pantothenate transport via diffusion; pantothenate transporter; pantothentate transport
Propanal [inside] <=> Propanal [outside]
  propanal transport via diffusion (extracellular to periplasm), rxn09169; dG'0 0.0 +/- 0.6 kcal/mol (Group contribution); BiGG PPALtex, PPALtpp; also called propanal transport via channel; propanal transport via diffusion
Propanal [inside] <=> Propanal [outside]
  propanal transport via channel (periplasm), rxn09170; dG'0 0.0 +/- 0.6 kcal/mol (Group contribution); BiGG PPALtex, PPALtpp; also called propanal transport via channel; propanal transport via diffusion; obsolete duplicate of rxn09169
Propionate [outside] + Na+ [outside] <=> Propionate [inside] + Na+ [inside]
  Na+/Propionate symporter (periplasm), rxn09171; BiGG PPAt4pp; also called Na+/Propionate symporter
Propionate [inside] <=> Propionate [outside]
  propionate transport via diffusion, rxn09172; dG'0 0.0 +/- 0.5 kcal/mol (Group contribution); MetaCyc TRANS-RXN0-505; BiGG PPAtex, PPAtr; also called Propionate transport, diffusion; TRANS-RXN0-505.cp; propanoate transport; transport of propionate (passive)
H+ [outside] + Phenylpropanoate [outside] <=> H+ [inside] + Phenylpropanoate [inside]
  3-phenylpropionate transport via proton symport, reversible (periplasm), rxn09182; BiGG PPPNt2, PPPNt2r, PPPNt2rpp; also called 3-phenylpropionate transport via proton symport, reversible
Phenylpropanoate [inside] <=> Phenylpropanoate [outside]
  3-phenylpropionate transport via diffusion (extracellular to periplasm), rxn09183; MetaCyc TRANS-RXN0-282; BiGG PPPNtex; Rhea 29747, 29748, 29749, 29750; also called 3-phenylpropionate transport via diffusion; TRANS-RXN0-282.cp
Phosphonate [inside] <=> Phosphonate [outside]
  Phosphonate transport via diffusion (extracellular to periplasm), rxn09185; BiGG PPTtex; also called Phosphonate transport via diffusion
H2O [inside] + ATP [inside] + L-Prolinylglycine [outside] => ADP [inside] + Phosphate [inside] + H+ [inside] + L-Prolinylglycine [inside]
  L-Prolinylglycine (Pro-Gly) transport via ABC system (periplasm), rxn09189; dG'0 -6.3 +/- 0.1 kcal/mol (eQuilibrator); BiGG PROGLYabcpp; also called L-Prolinylglycine (Pro-Gly) transport via ABC system
L-Prolinylglycine [inside] <=> L-Prolinylglycine [outside]
  L-Prolinylglycine transport via diffusion (extracellular to periplasm), rxn09190; BiGG PROGLYtex; also called L-Prolinylglycine transport via diffusion
H+ [outside] + L-Proline [outside] <=> H+ [inside] + L-Proline [inside]
  TRANS-RXN-29.cp, rxn09191; MetaCyc TRANS-RXN-29; BiGG GAP1_14, PROt2, PROt2pp, PROt2r, PROt2rpp, PUT4_3; Rhea 28963, 28964, 28965, 28966; also called L-proline reversible transport via proton symport; L-proline transport in via proton symport; L-proline:proton symport; L-prolinereversibletransportviaprotonsymport; obsolete duplicate of rxn05638, rxn34527
L-Proline [outside] + Na+ [outside] <=> L-Proline [inside] + Na+ [inside]
  TRANS-RXN-118.cp, rxn09192; MetaCyc TRANS-RXN-118; BiGG PROt4, PROt4pp, PROt4r; Rhea 28967, 28968, 28969, 28970; also called L-proline:Na+ symport; Na+/Proline-L symporter; Na+:proline symport; Proline/Na+ symporter; obsolete duplicate of rxn05221, rxn34526
L-Proline [inside] <=> L-Proline [outside]
  L-proline transport via diffusion (extracellular to periplasm), rxn09193; BiGG PROtex, PROtm, U120; also called EX_pro_L_e; L-proline transport via diffusion; L-proline transport, diffusion; Transport of L-proline
H+ [outside] + psicoselysine [outside] <=> H+ [inside] + psicoselysine [inside]
  psicoselysine transport via proton symport (periplasm), rxn09195; BiGG PSCLYSt2pp; also called psicoselysine transport via proton symport
psicoselysine [inside] <=> psicoselysine [outside]
  psicoselysine transporter via diffusion (extracellular), rxn09196; MetaCyc TRANS-RXN0-418; BiGG PSCLYStex; Rhea 28450, 28451, 28452, 28453; also called TRANS-RXN0-418.cp; psicoselysine transporter via diffusion
phosphoserine [inside] <=> phosphoserine [outside]
  phospho-L-serine transport via diffusion (extracellular to periplasm), rxn09204; dG'0 0.0 +/- 0.9 kcal/mol (Group contribution); BiGG PSERtex; also called phospho-L-serine transport via diffusion
Ornithine [inside] + Putrescine [outside] <=> Ornithine [outside] + Putrescine [inside]
  putrescine/ornithine antiporter (periplasm), rxn09214; MetaCyc TRANS-RXN0-211; BiGG PTRCORNt7, PTRCORNt7pp; Rhea 28827, 28828, 28829, 28830; also called TRANS-RXN0-211.cp; putrescine/ or nithine antip or ter; putrescine/ornithine antiporter; putrescine:ornithine antiport
H+ [outside] + Putrescine [outside] <=> H+ [inside] + Putrescine [inside]
  TRANS-RXN-69.cp, rxn09215; MetaCyc TRANS-RXN-69; BiGG PTRCt2, PTRCt2pp, PTRCt2r, U171; Rhea 28891, 28892, 28893, 28894; also called Putrescine transport in via proton symport; Transport of putrescine; putrecine:proton symporter (irreversible); putrescine transport in via proton symport; obsolete duplicate of rxn05687, rxn34528
Putrescine [inside] <=> Putrescine [outside]
  putrescine transport via diffusion (extracellular to periplasm), rxn09216; BiGG PTRCtex, PTRCtex2; also called putrescine excretion; putrescine transport via diffusion
Pyruvate [outside] + H+ [outside] <=> Pyruvate [inside] + H+ [inside]
  pyruvate reversible transport via proton symport (periplasm), rxn09217; dG'0 0.0 +/- 0.8 kcal/mol (Group contribution); MetaCyc TRANS-RXN-335; BiGG JEN1_2, PYRt2, PYRt2m, PYRt2p, PYRt2r, PYRt2rpp; Rhea 64720, 64721, 64722, 64723; also called Pyruvate transport via proton symport; Transport of pyruvate; pyruvate reversible transport via proton symport; pyruvate transport in via proton symport; obsolete duplicate of rxn05469, rxn09717, rxn09832
Pyruvate [inside] <=> Pyruvate [outside]
  pyruvate transport via diffusion (extracellular to periplasm), rxn09218; dG'0 0.0 +/- 0.8 kcal/mol (Group contribution); MetaCyc TRANS-RXN0-570; BiGG PYRt, PYRtex; also called EX_pyr_e; JM_Cre_610; Pyruvate exchange, diffusion; R_TCM1
ribose-5-phosphate [inside] <=> ribose-5-phosphate [outside]
  Ribose 5-phosphate transport via diffusion (extracellular to periplasm), rxn09223; BiGG R5Ptex; also called R_Intracellular_D_Ribose_5_phosphatetransport; Ribose 5-phosphate transport via diffusion
D-Ribose [inside] <=> D-Ribose [outside]
  ribose transport via diffusion (extracellular to periplasm), rxn09228; BiGG RIBtex; also called ribose transport via diffusion
L-Rhamnose [inside] <=> L-Rhamnose [outside]
  L-rhamnose transport via diffusion (extracellular to periplasm), rxn09229; BiGG RMNtex; also called L-rhamnose transport via diffusion
H+ [outside] + L-Rhamnose [outside] <=> H+ [inside] + L-Rhamnose [inside]
  L-rhamnose transport via proton symport (periplasm), rxn09230; MetaCyc TRANS-RXN-112; BiGG RMNt, RMNtpp; Rhea 29947, 29948, 29949, 29950; also called L-rhamnose transport via proton symport; L-rhamnose:proton symport; TRANS-RXN-112.cp; obsolete duplicate of rxn05646, rxn29044
Phosphoenolpyruvate [inside] + Sorbitol [outside] => Pyruvate [inside] + D-glucitol 6-phosphate [inside]
  D-sorbitol transport via PEP:Pyr PTS (periplasm), rxn09242; dG'0 -9.3 +/- 1.5 kcal/mol (dGPredictor); BiGG SBTpts, SBTptspp; also called D-sorbitol transport via PEP:Pyr PTS; TRANS-RXN-169.cp
Sorbitol [inside] <=> Sorbitol [outside]
  D-sorbitol transport via diffusion (extracellular to periplasm), rxn09243; BiGG SBT_Dt, SBTtex; also called D-sorbitol transport via diffusion; D-sorbitol transport via passive diffusion; TRANS-RXNBWI-115432.ce
L-Serine [outside] + Na+ [outside] <=> L-Serine [inside] + Na+ [inside]
  RXN0-4083.cp, rxn09247; MetaCyc RXN0-4083; BiGG SERt4, SERt4pp; Rhea 29575, 29576, 29577, 29578; also called L-serine via sodium symport; L-serine:Na+ symport; Neutral amino acid transporter (ser-L)
L-Serine [inside] <=> L-Serine [outside]
  L-serine transport via diffusion (extracellular to periplasm), rxn09248; dG'0 0.0 +/- 0.9 kcal/mol (Group contribution); BiGG SERtex, U116; Rhea 35031, 35032, 35033, 35034; also called EX_ser_L_e; L-serine transport via diffusion; R_TCX2; Transport of L-serine
H+ [outside] + Shikimate [outside] <=> H+ [inside] + Shikimate [inside]
  TRANS-RXN-27.cp, rxn09256; MetaCyc TRANS-RXN-27; BiGG SKMt2, SKMt2pp; Rhea 28971, 28972, 28973, 28974; also called shikimate transport in via proton symport; shikimate:proton symport; transport of shikimate (secondary symport)
Shikimate [inside] <=> Shikimate [outside]
  shikimate transport via diffusion (extracellular to periplasm), rxn09257; BiGG SKMtex; also called shikimate transport via diffusion; transport of shikimate (passive)
Sulfur dioxide [inside] <=> Sulfur dioxide [outside]
  SO2 transport via diffusion (extracellular to periplasm), rxn09258; BiGG SO2tex, SO2tpp; also called SO2 transport via diffusion
Sulfur dioxide [outside] <=> Sulfur dioxide [inside]
  SO2 transport via diffusion (periplasm), rxn09259; BiGG SO2tex, SO2tpp; also called SO2 transport via diffusion; obsolete duplicate of rxn09258
Sulfite [inside] <=> Sulfite [outside]
  sulfite transport via diffusion (extracellular to periplasm), rxn09260; BiGG SO3tex, SO3ti; also called sulfite transport (efflux); sulfite transport via diffusion; transport of so3-2 (passive)
Sulfate [inside] <=> Sulfate [outside]
  sulfate transport via diffusion (extracellular to periplasm), rxn09261; BiGG SO4tex, SO4ti, SUL1, SUL2, YGR125W; Rhea 34983, 34984, 34985, 34986; also called EX_so4_e; R_TCP13; R_TCV1; Sulfate permease 1; obsolete duplicate of rxn05238, rxn31171, rxn31183, rxn32972, rxn32975, rxn34545
Spermidine [inside] <=> Spermidine [outside]
  spermidine transport via diffusion (extracellular to periplasm), rxn09266; BiGG SPMDtex, SPMDtex2; Rhea 35039, 35040, 35041, 35042; also called spermidine excretion; spermidine transport via diffusion
Succinate [outside] + 2 H+ [outside] <=> Succinate [inside] + 2 H+ [inside]
  TRANS-RXN-121.cp, rxn09269; dG'0 0.0 +/- 0.8 kcal/mol (Group contribution); MetaCyc TRANS-RXN-121; BiGG SUCCt2_2, SUCCt2_2pp; Rhea 29303, 29304, 29305, 29306; also called succinate transport via proton symport (2 H); succinate:proton symport
Succinate [inside] + H+ [outside] <=> Succinate [outside] + H+ [inside]
  succinate transport out via proton antiport (periplasm), rxn09270; dG'0 0.0 +/- 0.8 kcal/mol (Group contribution); BiGG SUCCt3pp; also called succinate transport out via proton antiport
Succinate [inside] <=> Succinate [outside]
  succinate transport via diffusion (extracellular to periplasm), rxn09271; dG'0 0.0 +/- 0.8 kcal/mol (Group contribution); BiGG SUCCtex; also called EX_succ_e; JM_Cre_731; SucEquiv; succinate transport via diffusion
Succinate [inside] + Fumarate [outside] <=> Succinate [outside] + Fumarate [inside]
  TRANS-RXN-106.cp, rxn09273; MetaCyc TRANS-RXN-106; BiGG SFC1, SUCFUMt, SUCFUMtdc, SUCFUMtm, SUCFUMtpp; Rhea 29323, 29324, 29325, 29326; also called Succinate/fumarate transporter; fumarate:succinate antiport; succinate-fumarate antiport; succinate-fumarate transport
Phosphoenolpyruvate [inside] + Sucrose [outside] <=> Pyruvate [inside] + 6-Phosphosucrose [inside]
  sucrose transport via PEP:Pyr  (periplasm), rxn09274; dG'0 -9.4 +/- 1.5 kcal/mol (dGPredictor); BiGG SUCpts, SUCptspp; also called sucrose transport via PEP:Pyr; sucrose transport via PEP:Pyr PTS; sucrose-specific PTS system IIBC component; obsolete duplicate of rxn05655
Sucrose [inside] <=> Sucrose [outside]
  sucrose transport transport via diffusion (extracellular to periplasm), rxn09275; BiGG SUCRtex; also called R_TCV4; TRANS-RXNBWI-115454.ce; sucrose transport transport via diffusion
H2O [inside] + ATP [inside] + Sulfoacetate [outside] => ADP [inside] + Phosphate [inside] + H+ [inside] + Sulfoacetate [inside]
  sulfoacetate transport via ABC system (periplasm), rxn09277; dG'0 -6.3 +/- 0.1 kcal/mol (eQuilibrator); BiGG SULFACabcpp; also called sulfoacetate transport via ABC system; obsolete duplicate of rxn05656
Sulfoacetate [inside] <=> Sulfoacetate [outside]
  sulfoaceate transport via diffusion (extracellular to periplasm), rxn09278; BiGG SULFACtex; also called sulfoaceate transport via diffusion
Succinate [inside] + Tartrate [outside] <=> Succinate [outside] + Tartrate [inside]
  TRANS-RXN-127.cp, rxn09283; MetaCyc TRANS-RXN-127; BiGG TARTRt7, TARTRt7pp; Rhea 29259, 29260, 29261, 29262; also called L-tartrate:succinate antiport; Tartrate/succinate antiporter
Tartrate [inside] <=> Tartrate [outside]
  Tartrate transport via diffusion (extracellular to periplasm), rxn09284; dG'0 0.0 +/- 1.3 kcal/mol (Group contribution); BiGG TARTRtex; also called Tartrate transport via diffusion
Taurine [inside] <=> Taurine [outside]
  taurine transport via diffusion (extracellular to periplasm), rxn09286; BiGG TAURt, TAURtex; Rhea 66328, 66329, 66330, 66331; also called taurine transport; taurine transport via diffusion
Thiocyanate [inside] <=> Thiocyanate [outside]
  Thiocyanate transport via diffusion (extracellular to periplasm), rxn09287; BiGG TCYNTtex; also called Thiocyanate transport via diffusion
protein disulfide isomerase II (oxidized) [inside] + fused thiol:disulfide interchange protein (reduced) [outside] <=> protein disulfide isomerase II (reduced) [inside] + fused thiol:disulfide interchange protein (oxidized) [outside]
  thiol:disulfide reductase (DsbC), rxn09292; BiGG TDSR1
fused thiol:disulfide interchange protein (reduced) [inside] + periplasmic disulfide isomerase/thiol-disulphide oxidase (oxidized) [outside] <=> fused thiol:disulfide interchange protein (oxidized) [inside] + periplasmic disulfide isomerase/thiol-disulphide oxidase (reduced) [outside]
  thiol:disulfide reductase (DsbG), rxn09293; BiGG TDSR2
H+ [outside] + Thymidine [outside] <=> H+ [inside] + Thymidine [inside]
  TRANS-RXN-108H.cp, rxn09298; MetaCyc TRANS-RXN-108H; BiGG THMDt2, THMDt2pp, THMDt2r, THMDt2rpp, U179, U187; Rhea 29955, 29956, 29957, 29958; also called Thymidine ion-coupled transport; Transport of thymidine; thymidine transport in via proton symport; thymidine transport in via proton symport, reversible; obsolete duplicate of rxn05200
Thymidine [inside] <=> Thymidine [outside]
  thymidine transport via diffusion (extracellular to periplasm), rxn09299; BiGG THMDtex; also called EX_thymd_e; thymidine transport via diffusion
Thiamin [inside] <=> Thiamin [outside]
  Thiamine transport via diffusion (extracellular to periplasm), rxn09300; BiGG THMtex; Rhea 34919, 34920, 34921, 34922; also called EX_thm_e; Thiamine transport via diffusion; thiamin or thiamin monophosphate transport; thiamin transport
L-Threonine phosphate [inside] <=> L-Threonine phosphate [outside]
  phospho-L-threonine transport via diffusion (extracellular to periplasm), rxn09303; dG'0 0.0 +/- 1.2 kcal/mol (Group contribution); BiGG THRPtex; also called phospho-L-threonine transport via diffusion
H+ [outside] + L-Threonine [inside] <=> H+ [inside] + L-Threonine [outside]
  TRANS-RXN-244.cp, rxn09304; dG'0 0.0 +/- 1.2 kcal/mol (Group contribution); MetaCyc TRANS-RXN0-0244; BiGG THRt2pp, THRt3; Rhea 28995, 28996, 28997, 28998; also called L-threonine efflux transport via proton antiport; L-threonine transp or t out via proton antip or t; L-threonine transport out via proton antiport; L-threonine:proton antiport
H+ [outside] + L-Threonine [outside] <=> H+ [inside] + L-Threonine [inside]
  TRANS-RXN-72.cp, rxn09305; dG'0 0.0 +/- 1.2 kcal/mol (Group contribution); MetaCyc TRANS-RXN-72; BiGG AGP1_13, GAP1_19, GNP1_7, TAT1_5, THRt2, THRt2m; Rhea 28883, 28884, 28885, 28886; also called Amino acid transporter (thr-L); General amino acid permease AGP1; L-threonine reversible transport via proton symport; L-threonine transport in via proton symport; obsolete duplicate of rxn05300, rxn09710, rxn34410
L-Threonine [outside] + Na+ [outside] <=> L-Threonine [inside] + Na+ [inside]
  L-threonine  via sodium symport (periplasm), rxn09306; MetaCyc RXN-22449; BiGG THRt4, THRt4pp; Rhea 69999, 70000, 70001, 70002; also called L-threonine via sodium symport; L-threonine:Na+ symport; Neutral amino acid transporter (thr-L)
L-Threonine [inside] <=> L-Threonine [outside]
  L-threonine transport via diffusion (extracellular to periplasm), rxn09307; dG'0 0.0 +/- 1.2 kcal/mol (Group contribution); BiGG THRtex, U128; Rhea 35019, 35020, 35021, 35022; also called EX_thr_L_e; L-threonine transport via diffusion; Transport of L-threonine
H+ [outside] + Thymine [inside] <=> H+ [inside] + Thymine [outside]
  thymine transport out via proton antiport (periplasm), rxn09308; BiGG THYMt3pp, THYMt3r, U220; also called Transport of thymine; thymine reversible transport via proton antiport; thymine transport out via proton antiport
Thymine [inside] <=> Thymine [outside]
  thymine transport via diffusion (extracellular to periplasm), rxn09309; MetaCyc TRANS-RXN0-524; BiGG THYMt7, THYMtex; also called Thymine secretion; thymine transport via diffusion
H+ [inside] + (CH3)3NO [inside] + Menaquinol 8 [outside] => H2O [inside] + (CH3)3N [inside] + Menaquinone 8 [outside]
  Trimethylamine N-oxide reductase (menaquinol 8) (periplasm), rxn09314; BiGG TMAOR1e, TMAOR1pp; also called Trimethylamine N-oxide reductase (menaquinol 8)
H+ [inside] + (CH3)3NO [inside] + 2-Demethylmenaquinol 8 [outside] => H2O [inside] + (CH3)3N [inside] + 2-Demethylmenaquinone 8 [outside]
  Trimethylamine N-oxide reductase (demethylmenaquinol 8) (periplasm), rxn09316; BiGG TMAOR2e, TMAOR2pp; also called Trimethylamine N-oxide reductase (demethylmenaquinol 8)
(CH3)3NO [inside] <=> (CH3)3NO [outside]
  Trimethylamine N-oxide transport via diffusion (extracellular to periplasm), rxn09317; BiGG TMAOtex; also called Trimethylamine N-oxide transport via diffusion
(CH3)3N [inside] <=> (CH3)3N [outside]
  Trimethylamine transport via diffusion (extracellular to periplasm), rxn09318; BiGG TMAtex; also called Trimethylamine transport via diffusion
Phosphoenolpyruvate [inside] + TRHL [outside] => Pyruvate [inside] + Trehalose 6-phosphate [inside]
  trehalose phosphotransferase system, rxn09322; dG'0 -9.4 +/- 1.5 kcal/mol (dGPredictor); MetaCyc TRANS-RXN-168; BiGG TREpts, TREptspp; also called sucrose-specific PTS system IIBC component; trehalose transport via PEP:Pyr PTS; obsolete duplicate of rxn02005
TRHL [inside] <=> TRHL [outside]
  trehalose transport via diffusion (extracellular to periplasm), rxn09323; BiGG TREtex; Rhea 17629, 17630, 17631, 17632; also called trehalose transport via diffusion
L-Tryptophan [inside] <=> L-Tryptophan [outside]
  L-tryptophan transport via diffusion (extracellular to periplasm), rxn09327; MetaCyc RXN66-449; BiGG TRPtex; also called EX_trp_L_e; JM_Cre_637; L-tryptophan transport via diffusion; RXN66-449.ce; obsolete duplicate of rxn05222, rxn31848, rxn34118
H2S2O3 [inside] <=> H2S2O3 [outside]
  thiosulfate transport via diffusion (extracellular to periplasm), rxn09330; MetaCyc TRANS-RXN-496; BiGG TSULtex; Rhea 32807, 32808, 32809, 32810; also called thiosulfate transport via diffusion
Myristic acid [inside] <=> Myristic acid [outside]
  Tetradecanoate transport via facilitated irreversible diffusion (extracellular to periplasm), rxn09331; BiGG FA140tp, TTDCAt, TTDCAtex, TTDCAtexi, TTDCAtr, U208; Rhea 45252, 45253, 45254, 45255; also called Tetradecanoate (n-C14:0) transport in via uniport; Tetradecanoate transport via diffusion; Tetradecanoate transport via facilitated irreversible diffusion; Transport of fatty acids
tetradecenoate [inside] <=> tetradecenoate [outside]
  Tetradecenoate transport via facilitated irreversible diffusion (extracellular to periplasm), rxn09332; BiGG FA141tp, TTDCEAtexi; also called Tetradecenoate transport via facilitated irreversible diffusion; fatty acid transport
tungstate [inside] <=> tungstate [outside]
  tungstate transport via diffusion (extracellular to periplasm), rxn09334; BiGG TUNGStex; also called tungstate transport via diffusion
Tyramine [inside] <=> Tyramine [outside]
  tyramine transport via diffusion (extracellular to periplasm), rxn09335; BiGG TYMtex; also called tyramine transport via diffusion
Phosphotyrosine [inside] <=> Phosphotyrosine [outside]
  phopho-L-tyrosine transport via diffusion (extracellular to periplasm), rxn09337; BiGG TYRPtex; also called phopho-L-tyrosine transport via diffusion
L-Tyrosine [inside] <=> L-Tyrosine [outside]
  L-tyrosine transport via diffusion (extracellular to periplasm), rxn09339; MetaCyc RXN66-446; BiGG TYRtex; Rhea 68572, 68573, 68574, 68575; also called EX_tyr_L_e; L-tyrosine transport via diffusion; RXN66-446.ce
UDP-N-acetylglucosamine [inside] <=> UDP-N-acetylglucosamine [outside]
  UDP-N-acetyl-D-glucosamine transport via diffusion (extracellular to periplasm), rxn09342; BiGG UACGAMtex; also called UDP-N-acetyl-D-glucosamine transport via diffusion
Undecaprenylphosphate [outside] <=> Undecaprenylphosphate [inside]
  undecaprenyl phosphate transport (cytoplasm to periplasm), rxn09346; BiGG UDCPPtppi; also called undecaprenyl phosphate transport
UDP-N-acetyl-D-galactosamine [inside] <=> UDP-N-acetyl-D-galactosamine [outside]
  UDP-N-acetyl-D-galactosamine transport via diffusion (extracellular to periplasm), rxn09347; BiGG UDPACGALtex; also called UDP-N-acetyl-D-galactosamine transport via diffusion
UDP-galactose [inside] <=> UDP-galactose [outside]
  UDPgalactose transport via diffusion (extracellular to periplasm), rxn09349; BiGG UDPGALt2g, UDPGALtex; also called UDPgalactose transport; UDPgalactose transport via diffusion
UDPglucuronate [inside] <=> UDPglucuronate [outside]
  UDP-D-glucuronate transport via diffusion (extracellular to periplasm), rxn09352; BiGG UDPGLCURtex; also called UDP-D-glucuronate transport via diffusion
UDP-glucose [inside] <=> UDP-glucose [outside]
  UDPglucose transport via diffusion (extracellular to periplasm), rxn09353; BiGG UDPGtex; also called UDPglucose transport via diffusion
undecaprenyl phosphate-4-amino-4-deoxy-L-arabinose [inside] <=> undecaprenyl phosphate-4-amino-4-deoxy-L-arabinose [outside]
  transport (cytoplasm to periplasm), rxn09357; BiGG ULA4Ntppi; also called transport
UMP [inside] <=> UMP [outside]
  UMP transport via diffusion (extracellular to periplasm), rxn09361; BiGG UMPtex, UMPtn; Rhea 27926, 27927, 27928, 27929; also called UMP transport; UMP transport via diffusion
Uracil [inside] <=> Uracil [outside]
  uracil transport via diffusion (extracellular to periplasm), rxn09366; MetaCyc TRANS-RXN0-560; BiGG URAt7b, URAtex; Rhea 69404, 69405, 69406, 69407; also called EX_ura_e; uracil secretion; uracil transport via diffusion
Urea [inside] <=> Urea [outside]
  Urea transport via diffusion (extracellular to periplasm), rxn09368; MetaCyc TRANS-RXN0-460; BiGG UREAt, UREAtex, UREAtpp; Rhea 32799, 32800, 32801, 32802; also called EX_urea_e; TRANS-RXN0-460.cp; TRANS-RXN4LZ-7041.ce; Urea transport via diffusion; obsolete duplicate of rxn05667, rxn09369
Urea [outside] <=> Urea [inside]
  TRANS-RXN0-460.cp, rxn09369; MetaCyc TRANS-RXN0-460; BiGG UREAt, UREAtex, UREAtpp; Rhea 32799, 32800, 32801, 32802; also called EX_urea_e; TRANS-RXN4LZ-7041.ce; Urea transport via diffusion; Urea transport via facilitate diffusion; obsolete duplicate of rxn05667, rxn09368
H+ [outside] + Uridine [outside] <=> H+ [inside] + Uridine [inside]
  TRANS-RXN-108I.cp, rxn09371; MetaCyc TRANS-RXN-108I; BiGG FUI1_1, FUI1_2, FUI1_3, URIt2, URIt2pp, URIt2r; Rhea 29951, 29952, 29953, 29954; also called Uridine ion-coupled transport; Uridine permease; uridine transport in via proton symport; uridine transport in via proton symport, reversible; obsolete duplicate of rxn05199
Uridine [inside] <=> Uridine [outside]
  uridine transport via diffusion (extracellular to periplasm), rxn09372; BiGG URItex; also called EX_uri_e; uridine transport via diffusion
H+ [outside] + L-Valine [outside] <=> H+ [inside] + L-Valine [inside]
  L-valine reversible transport via proton symport (periplasm), rxn09374; dG'0 0.0 +/- 1.2 kcal/mol (Group contribution); BiGG AGP1_11, BAP2_8, BAP3_8, GAP1_17, VALt2, VALt2m; also called Amino acid transporter (val-L); L-valine reversible transport via proton symport; L-valine transport in via proton symport; Valine reversible transport via proton symport; obsolete duplicate of rxn05669, rxn09707, rxn34418
L-Valine [inside] <=> L-Valine [outside]
  L-valine transport via diffusion (extracellular to periplasm), rxn09375; dG'0 0.0 +/- 1.2 kcal/mol (Group contribution); MetaCyc TRANS-RXN0-269; BiGG VALtex; Rhea 29703, 29704, 29705, 29706; also called Branched chain amino acid:H+ symporter (Valine); EX_val_L_e; L-valine transport via diffusion; TRANS-RXN0-269.cp; obsolete duplicate of rxn05245, rxn29139, rxn33518, rxn33520
XAN [inside] <=> XAN [outside]
  xanthine transport via diffusion (extracellular to periplasm), rxn09378; MetaCyc TRANS-RXN0-561; BiGG U202, XANt, XANtex, XANtpp; also called EX_xan_e; Transport of xanthine; xanthine reversible transport; xanthine transport via diffusion
XAN [outside] <=> XAN [inside]
  xanthine reversible transport (periplasm), rxn09379; MetaCyc TRANS-RXN0-561; BiGG U202, XANt, XANtex, XANtpp; also called EX_xan_e; Transport of xanthine; xanthine reversible transport; xanthine transport via diffusion; obsolete duplicate of rxn09378, rxn09652
XMP [inside] <=> XMP [outside]
  XMP transport via diffusion (extracellular to periplasm), rxn09380; BiGG XMPtex; also called XMP transport via diffusion